A KEGG ortholog group

[Pathways]
Apoptosis - fly (map04214)
IL-17 signaling pathway (map04657)
Pathways in cancer (map05200)
Small cell lung cancer (map05222)

The ortholog described above: TNF receptor-associated factor 4
KEGG ortholog K09848
Symbol: TRAF4

[Genes in model organisms]
Homo sapiens (human): TRAF4
Mus musculus (house mouse): Traf4
Drosophila melanogaster (fruit fly): Traf4
Caenorhabditis elegans (nematode): trf-1, trf-2
Rattus norvegicus (rat): Traf4
Danio rerio (zebrafish): traf4b, traf4a

[References]
Tomasetto C et al. Identification of four novel human genes amplified and overexpressed in breast carcinoma and localized to the q11-q21.3 region of chromosome 17. Genomics 28:367-76 (1995) PMID:7490069
Xu YC et al. Involvement of TRAF4 in oxidative activation of c-Jun N-terminal kinase. J Biol Chem 277:28051-7 (2002) doi:10.1074/jbc.M202665200
